Relations of Homo sapiens METTL23 in Comparative Toxicogenomics Database, through Pathway Commons
Pathway Commons computed the links between genes from records about chemicals. Many just mean that two genes share a chemical or a treatment in the cited papers.

METTL23 has its expression controlled by INS [PMID 28628672].
METTL23 is affected by 3-isobutyl-1-methyl-7H-xanthine [PMID 28628672]; CH-223191 [PMID 28655636]; Lactic Acid [PMID 30851411]; N(alpha)-methyl-L-tryptophan [PMID 31054353]; Resveratrol [PMID 23557933]; aristolochic acid A [PMID 33212167]; benzo[a]pyrene [PMID 27901495]; bisphenol F [PMID 28628672]; cisplatin [PMID 27594783]; dexamethasone [PMID 28628672]; dicrotophos [PMID 28302478]; indometacin [PMID 16984733, 28628672]; paracetamol [PMID 22230336]; temozolomide [PMID 31758290]; valproic acid [PMID 25979313].